Insulin-like growth factor 1 modulates the phosphorylation, expression, and activity of organic anion transporter 3 through protein kinase A signaling pathway
Insulin-like growth factor 1 modulates the phosphorylation, expression, and activity of organic anion transporter 3 through protein kinase A signaling pathway. Jinghui Zhang, et al. Acta Pharm Sin B. 2020 Jan;10(1):186-194. PMC6977015, GA1

Figure.

Text mining of the figure suggests these Homo sapiens genes: IGF1, SLC22A8, PRKACG, PRKAR1A, PRKAR2A, PRKAR2B, PRKACA, PRKACB, PRKAR1B
